Regulated entity: MAPK14
Type: protein
Organism: Homo sapiens
Identifier: Q16539
Protein name: Mitogen-activated protein kinase 14

Curated causal relations that act on it:
3a (ORF3a protein, Severe acute respiratory syndrome-related coronavirus) up-regulates the activity of MAPK14 (indirect).
  Evidence (PMID 18632968; Homo sapiens, HuH-7 cell): Severe Acute Respiratory Syndrome Coronavirus 3a Protein Activates the Mitochondrial Death Pathway Through p38 MAP Kinase Activation

AMPK (complex: PRKAB2, PRKAG1, PRKAA2, PRKAA1, PRKAG3, PRKAG2, PRKAB1) up-regulates the activity of MAPK14 (indirect).
  Evidence (PMID 20660302; Mus musculus): P38 MAPK mediates the effect of AMPK on Gr induced transcriptional activity

BMP2 (Bone morphogenetic protein 2) up-regulates MAPK14 (indirect).
  Evidence (PMID 12589053; Homo sapiens): Specific inhibitors for p38 kinase inhibited bmp2-induced adipocytic differentiation and transcriptional activation of ppargamma, whereas overexpression of smad6 had no effect on transcriptional activity of ppargamma.

BMP7 (Bone morphogenetic protein 7) up-regulates MAPK14 (indirect).
  Evidence (PMID 18719589; Homo sapiens; induction of mitochondrial biogenesis): Bmp7 activates a full program of brown adipogenesis including induction of early regulators of brown fat fate prdm16 (pr-domain-containing 16;ref. 4) and pgc-1alpha (peroxisome proliferator-activated receptor-gamma (ppargamma) coactivator-1alpha;ref. 5), increased expression of the brown-fat-defining marker uncoupling protein 1 (ucp1) and adipogenic transcription factors ppargamma and ccaat/enhancer-binding proteins (c/ebps), and induction of mitochondrial biogenesis via p38 mitogen-activated protein (map) kinase-(also known as mapk14) and pgc-1-dependent pathways

BMPR1A (Bone morphogenetic protein receptor type-1A) up-regulates the activity of MAPK14 (indirect).
  Evidence (PMID 19620713; Mus musculus): The expression of CA-BMPr1A and CA-BMPr1B mRNA was confirmed by RT-PCR using appropriate primers to distinguish expression of the constitutively active receptors from endogenous BMP receptors; specific antibodies for these receptors were not available. However, the functional effects of their expression, i.e., phosphorylation of Smad1/5/8 and p38 MAPK, verify overexpression of the constitutively active receptors (Fig. 3B). Thus, their overexpression provoked a substantial rise in the phosphorylation of Smad1/5/8 and p38 MAPK, known downstream phosphorylated intermediates in the BMP signaling pathway (Fig. 3B) (16, 17).

CDC42 (Cell division control protein 42 homolog) up-regulates the activity of MAPK14 (indirect).
  Evidence (PMID 21902831; Homo sapiens): Precisely how this complex results in p38 activation is not known, but complex recruitment of the gtpase cdc42 is required for p38 phosphorylation.

FGF2 (Fibroblast growth factor 2) up-regulates MAPK14 (indirect).
  Evidence (PMID 20974802; Homo sapiens): We show that several proline-directed mitogen-activated protein kinases (mapks), such as p38, erk1/2, and jnk1 are sufficient and required for the phosphorylation of ppps/tp motifs of lrp6. External stimuli, which control the activity of mapks, such as phorbol esters and fibroblast growth factor 2 (fgf2) control the choice of the lrp6-ppps/tp kinase and regulate the amplitude of lrp6 phosphorylation and wnt/beta-catenin-dependent transcription.
  Evidence (PMID 11781339; Homo sapiens): In these collagen gel cultures, p38 activation was induced more potently by fgf-2 treatment compared with that in proliferating cultures

MAP3K4 (Mitogen-activated protein kinase kinase kinase 4) up-regulates the activity of MAPK14 (indirect).
  Evidence (PMID 21152872; Homo sapiens): We found that mekk1/mekk4 as opposed to ask1, are responsible for trail-induced c-jun nh2-terminal kinase (jnk) or p38 activation,

RAC1 (Ras-related C3 botulinum toxin substrate 1) up-regulates MAPK14 (indirect).
  Evidence (PMID 21712438; Homo sapiens): Hypertonicity activates p38 via a rac1-osm-mekk3-mkk3-p38 pathway.

TNF (Tumor necrosis factor) up-regulates the activity of MAPK14 (indirect).
  Evidence (PMID 16813528; Homo sapiens): These observations suggest that tnf-alpha activates p38 map kinase during the inflammatory response at the injured growth plate, and tnf-alpha-p38 signaling seems to be required for marrow mesenchymal cell proliferation and migration at the growth plate injury site and in cell culture.

TNFRSF17 (Tumor necrosis factor receptor superfamily member 17) up-regulates MAPK14 (indirect).
  Evidence (PMID 10903733; Homo sapiens): Overexpression of bcma activates the p38 mapk

TNFRSF1A (Tumor necrosis factor receptor superfamily member 1A) up-regulates MAPK14 (indirect).
  Evidence (PMID 17151142; Mus musculus, C2C12 cell): These results indicate that TNF-alpha regulates myogenesis and muscle regeneration as a key activator of p38.
  Evidence (PMID 11672426; Homo sapiens, HeLa cell): Conversely, only activation of the TNFR1 could stimulate mitogen-activated protein kinase (MAPK) or p38 MAPK activities in a time-dependent manner.

TNFRSF1A (Tumor necrosis factor receptor superfamily member 1A) up-regulates the activity of MAPK14 (indirect).
  Evidence (PMID 20887952): These results indicate that TNF-a-activated p38 pathway negatively controls the expansion of PAX7-positive SCs
  Evidence (PMID 17151142): [...] TNF-alpha is critical for p38 activation during the early stages of myoblast differentiation

TNFRSF1B (Tumor necrosis factor receptor superfamily member 1B) up-regulates the activity of MAPK14 (indirect).
  Evidence (PMID 17151142): [...] TNF-alpha is critical for p38 activation during the early stages of myoblast differentiation
  Evidence (PMID 20887952): These results indicate that TNF-a-activated p38 pathway negatively controls the expansion of PAX7-positive SCs

TRIM27 (Zinc finger protein RFP) up-regulates MAPK14 (indirect).
  Evidence (PMID 12807881; Homo sapiens, kidney): We found rfp-mediated activation of both exogenous and endogenous forms of the other stress-activated mapk, p38.

CDON (Cell adhesion molecule-related/down-regulated by oncogenes) up-regulates the activity of MAPK14 by binding.
  Evidence (PMID 18678706; Homo sapiens, myoblast): During myoblast differentiation, the promyogenic cell surface receptor cdo binds to the p38alpha/beta pathway scaffold protein jlp and, via jlp, p38alpha/beta itself

CDON/SPAG9 (complex: SPAG9, CDON) up-regulates the activity of MAPK14 by binding.
  Evidence (PMID 17074887; Homo sapiens, myoblast; p38 MAPK is activated by phosphorylation in response to CDO-BOC interactions. Activated p38 MAPK may translocate into the nucleus to further activate myogenic related transcription factors.): One way this occurs is via the interaction of JLP with the Cdo cytoplasmic tail. JLP is, in turn, bound to p38α/β. This interaction facilitates p38 activation during differentiation and is important for Cdo's effects in myogenesis.

PTPN5 (Tyrosine-protein phosphatase non-receptor type 5) up-regulates MAPK14 by binding.
  Evidence (PMID 23932588; Homo sapiens, neuron; A study conducted by Zhang et al. showed that STEP is significantly less efficient than PTPSL and HePTP at dephosphorylating p38a.): First [] step prevents upstream activating kinases from promiscuously binding and activating p38a. Second, by blocking access to the mapk insert pocket, through the stepcat interaction, step can prevent the binding of allosteric signaling molecules that induce autoactivation of p38a.

SPAG9 (C-Jun-amino-terminal kinase-interacting protein 4) up-regulates the activity of MAPK14 by binding.
  Evidence (PMID 17074887; Homo sapiens, myoblast; Activation of p38alpha/beta MAPK in myogenesis via binding of the scaffold protein JLP): Cdo, jlp, and p38alpha/beta form complexes in differentiating myoblasts, and cdo and jlp cooperate to enhance levels of active p38alpha/beta in transfectants.

STK39 (STE20/SPS1-related proline-alanine-rich protein kinase) up-regulates MAPK14 by binding.
  Evidence (PMID 10980603; Homo sapiens, brain): Spak, a ste20/sps1-related kinase that activates the p38 pathway. p38, one of the three major mapks, can be coimmunoprecipitated with spak and with nkcc1 in an activity-dependent manner. The amount of p38 coimmunoprecipitated with the kinase and the cotransporter significantly decreases upon cellular stress,
  Evidence (PMID 14563843; Homo sapiens): Spak, a ste20/sps1-related kinase that activates the p38 pathway. p38, one of the three major mapks, can be coimmunoprecipitated with spak and with nkcc1 in an activity-dependent manner. The amount of p38 coimmunoprecipitated with the kinase and the cotransporter significantly decreases upon cellular stress,

TAB1 (TGF-beta-activated kinase 1 and MAP3K7-binding protein 1) up-regulates the activity of MAPK14 by binding.
  Evidence (PMID 16407200; Rattus norvegicus, cardiomyocyte cell line): In contrast to MKK3-induced p38 kinase downstream effects, TAB-1-induced p38 kinase activation does not induce expression of pro-inflammatory genes, cardiac marker gene expression, or changes in cellular morphology. Rather, TAB-1 binds to p38 and prevents p38 nuclear localization.
  Evidence (PMID 11847341; Homo sapiens): Here, we report an unexpected activation mechanism for p38alpha MAPK that does not involve the prototypic kinase cascade. Rather it depends on interaction of p38alpha with TAB1 [transforming growth factor-beta-activated protein kinase 1 (TAK1)-binding protein 1] leading to autophosphorylation and activation of p38alpha.

(-)-anisomycin (chemical) up-regulates MAPK14 by chemical activation.
  Evidence (Other; Homo sapiens; CellSignaling;phospho-p38 MAPK (Thr180/Tyr182) (D3F9) XP?? Rabbit mAb)

FYN (Tyrosine-protein kinase Fyn) up-regulates the activity of MAPK14 by phosphorylation at Tyr323 (DEPVADPyDQSFESR).
  Evidence (PMID 15735648; Mus musculus, T-lymphocyte): Lck, Fyn, and Zap70 activate p38 even in the absence of Tyr182 phosphorylation.p38 is a substrate for Fyn, Lck and Zap70.Thus, T cell Src family kinases and Zap70 activate p38 by phosphorylating Tyr323.

FYN (Tyrosine-protein kinase Fyn) up-regulates MAPK14 by phosphorylation at Tyr323 (DEPVADPyDQSFESR).
  Evidence (PMID 15735648; Homo sapiens): T cell src family kinases and zap70 activate p38 by phosphorylating tyr323.

LCK (Tyrosine-protein kinase Lck) up-regulates the activity of MAPK14 by phosphorylation at Tyr323 (DEPVADPyDQSFESR).
  Evidence (PMID 15735648; Mus musculus, T-lymphocyte): Lck, Fyn, and Zap70 activate p38 even in the absence of Tyr182 phosphorylation.p38 is a substrate for Fyn, Lck and Zap70.Thus, T cell Src family kinases and Zap70 activate p38 by phosphorylating Tyr323.

MAP2K3 (Dual specificity mitogen-activated protein kinase kinase 3) up-regulates the activity of MAPK14 by phosphorylation at Tyr182 (TDDEMTGyVATRWYR), Thr180 (RHTDDEMtGYVATRW).
  Evidence (PMID 8622669; Homo sapiens): Mkk3 is a protein kinase that phosphorylates and activates p38 map kinase but does not phosphorylate the related jnk or erk map kinases.
  Evidence (PMID 7839144; Chlorocebus aethiops): Two human MAP kinase kinases (MKK3 and MKK4) were cloned that phosphorylate and activate p38 MAP kinase.
  Evidence (PMID 8622669; Homo sapiens): Mkk3 is a protein kinase that phosphorylates and activates p38 map kinase but does not phosphorylate the related jnk or erk map kinases. MKK3 is therefore a specific activator of p38 MAP kinase that is independent of the JNK and ERK signaling pathways.
  Evidence (PMID 7535770; Homo sapiens, neutrophil, macrophage, monocyte): Recently, two map kinase kinases (mkk3 and mkk4) that activate p38 map kinase have been identified. the mechanism of p38 activation is mediated by dual phosphorylation on thr-180 and tyr-182.

MAP2K4 (Dual specificity mitogen-activated protein kinase kinase 4) up-regulates the activity of MAPK14 by phosphorylation at Thr180 (RHTDDEMtGYVATRW).
  Evidence (PMID 7839144; Homo sapiens): Two human MAP kinase kinases (MKK3 and MKK4) were cloned that phosphorylate and activate p38 MAP kinase.
  Evidence (PMID 7535770; Homo sapiens): Recently, two MAP kinase kinases (MKK3 and MKK4) that activate p38 MAP kinase have been identified. The mechanism of p38 activation is mediated by dual phosphorylation on Thr-180 and Tyr-182

MAP2K6 (Dual specificity mitogen-activated protein kinase kinase 6) up-regulates the activity of MAPK14 by phosphorylation at Tyr182 (TDDEMTGyVATRWYR), Thr180 (RHTDDEMtGYVATRW).
  Evidence (PMID 8974401; Homo sapiens, COS-7 cell): A MAP kinase kinase kinase (MAPKKK), termed ASK1, was identified that activated two different subgroups of MAP kinase kinases (MAPKK), SEK1 (or MKK4) and MKK3/MAPKK6 (or MKK6), which in turn activated stress-activated protein kinase (SAPK, also known as JNK; c-Jun amino-terminal kinase) and p38 subgroups of MAP kinases, respectively.
  Evidence (PMID 8622669; Chlorocebus aethiops): These data indicate that mkk6 phosphorylates p38 map kinase on thr-180 and tyr-182, the sites of phosphorylation that activate p38 map kinase
  Evidence (PMID 10480932; Homo sapiens): We have found that p38 mitogen-activated protein kinase, and its direct activator MKK6 are rapidly activated in response to TGF-beta.
  Evidence (PMID 20551513; Homo sapiens): Expression of a constitutively active mutant of MKK6 (MKK6-glu) (39), but not a kinase-inactive mutant of MKK6 (MKK6-K82A) (39), strongly promoted human MSC differentiation to osteoblasts as shown by increased ALP activity and extracellular matrix mineralization (Figure 4E). Furthermore, MKK6-glu–expressing osteoblasts were treated with inhibitors of p38, JNK, and MEK (Figure 4F). Only treatment with the p38 inhibitor SB203580 blocked the effects of MKK6-glu.

MAP3K6 (Mitogen-activated protein kinase kinase kinase 6) up-regulates the activity of MAPK14 by phosphorylation at Thr180 (RHTDDEMtGYVATRW), Tyr182 (RHTDDEMtGYVATRW).
  Evidence (PMID 8622669; Chlorocebus aethiops): These data indicate that MKK6 phosphorylates p38 MAP kinase on Thr-180 and Tyr-182, the sites of phosphorylation that activate p38 MAP kinase

PKN1 (Serine/threonine-protein kinase N1) up-regulates MAPK14 by phosphorylation.
  Evidence (PMID 17251915; Homo sapiens): At the same time, rho signals to c-jun n-terminal kinase (jnk) and p38 through rock and protein kinase n (pkn), leading to the transcriptional regulation of jun

RET (Proto-oncogene tyrosine-protein kinase receptor Ret) up-regulates MAPK14 by phosphorylation at Tyr182 (TDDEMTGyVATRWYR), Thr180 (RHTDDEMtGYVATRW).
  Evidence (PMID 17126298; Homo sapiens): Dually phosphorylated on thr-180 and tyr-182 by the map2ks map2k3/mkk3, map2k4/mkk4 and map2k6/mkk6 in response to inflammatory citokines, environmental stress or growth factors, which activates the enzyme.
  Evidence (PMID 17548358; Homo sapiens): Dually phosphorylated on thr-180 and tyr-182 by the map2ks map2k3/mkk3, map2k4/mkk4 and map2k6/mkk6 in response to inflammatory citokines, environmental stress or growth factors, which activates the enzyme.
  Evidence (PMID 8622669; Homo sapiens): Dually phosphorylated on thr-180 and tyr-182 by the map2ks map2k3/mkk3, map2k4/mkk4 and map2k6/mkk6 in response to inflammatory citokines, environmental stress or growth factors, which activates the enzyme.
  Evidence (PMID 7535770; Homo sapiens): Dually phosphorylated on thr-180 and tyr-182 by the map2ks map2k3/mkk3, map2k4/mkk4 and map2k6/mkk6 in response to inflammatory citokines, environmental stress or growth factors, which activates the enzyme.

TLR4 (Toll-like receptor 4) up-regulates the activity of MAPK14 by phosphorylation.
  Evidence (PMID 28137827; Homo sapiens): Binding of S100A9 to TLR4 stimulates the phosphorylation of JNK, ERK1/2, and p38 MAPK, which leads to the activation of c-Jun, CREB, and NF-κB. Activation of neutrophils by S100A9 also proceeds via p38 MAPK, JNK, and ERK1/2 phosphorylation.

ZAP70 (Tyrosine-protein kinase ZAP-70) up-regulates the activity of MAPK14 by phosphorylation at Tyr323 (DEPVADPyDQSFESR).
  Evidence (PMID 15735648; Mus musculus, T-lymphocyte): Lck, Fyn, and Zap70 activate p38 even in the absence of Tyr182 phosphorylation.p38 is a substrate for Fyn, Lck and Zap70.Thus, T cell Src family kinases and Zap70 activate p38 by phosphorylating Tyr323.
  Evidence (PMID 15735648; Homo sapiens, T-lymphocyte): Thus, phosphorylation of tyr323 dependent on the tyrosine kinase lck and mediated by zap70 serves as an important mechanism for tcr activation of p38 in t cells.
  Evidence (PMID 29440413; Homo sapiens, T-lymphocyte): We have found that T cell p38 MAP kinase (MAPK), which is directly phosphorylated and activated by ZAP-70 downstream of the TCR, in turn phosphorylates Thr-293 in the interdomain B region of ZAP-70. These results identify a tight negative feedback loop in which ZAP-70-activated p38 reciprocally phosphorylates ZAP-70 and destabilizes the signaling complex.

AKT (protein family: AKT1, AKT2, AKT3) down-regulates the activity of MAPK14 (indirect).
  Evidence (PMID 12697749; Homo sapiens, breast cancer cell): Our data indicate that akt2 inhibits cisplatin-induced jnk/p38 and bax activation through phosphorylation of ask1

AKT2 (RAC-beta serine/threonine-protein kinase) down-regulates the activity of MAPK14 (indirect).
  Evidence (PMID 12697749; Homo sapiens, breast cancer cell): Our data indicate that akt2 inhibits cisplatin-induced jnk/p38 and bax activation through phosphorylation of ask1

ERK1/2 (protein family: MAPK3, MAPK1) down-regulates MAPK14 (indirect).
  Evidence (PMID 11842088; Homo sapiens, macrophage): In addition, immunoblot and immunostaining analysis revealed that phosphorylation of erk was increased by treatment with sb203580;whereas pd98059 increased the phosphorylation of p38, which implies a seesaw-like balance between erk and p38 phosphorylation.

MAP2K1 (Dual specificity mitogen-activated protein kinase kinase 1) down-regulates MAPK14 (indirect).
  Evidence (PMID 18481201; Homo sapiens): Pd98059, a specific inhibitor of mek in addition, immunoblot and immunostaining analysis revealed that phosphorylation of erk was increased by treatment with sb203580;whereas pd98059 increased the phosphorylation of p38, which implies a seesaw-like balance between erk and p38 phosphorylation.

MAPK1 (Mitogen-activated protein kinase 1) down-regulates MAPK14 (indirect).
  Evidence (PMID 18481201; Homo sapiens): In addition, immunoblot and immunostaining analysis revealed that phosphorylation of erk was increased by treatment with sb203580;whereas pd98059 increased the phosphorylation of p38, which implies a seesaw-like balance between erk and p38 phosphorylation.
  Evidence (PMID 11842088; Homo sapiens, macrophage): In addition, immunoblot and immunostaining analysis revealed that phosphorylation of erk was increased by treatment with sb203580;whereas pd98059 increased the phosphorylation of p38, which implies a seesaw-like balance between erk and p38 phosphorylation.

NR3C1 (Glucocorticoid receptor) down-regulates the activity of MAPK14 (indirect).
  Evidence (PMID 11742987; Mus musculus): The MAP kinase p38 is also a target for negative regulation by glucocorticoids

GADD45A (Growth arrest and DNA damage-inducible protein GADD45 alpha) down-regulates MAPK14 by binding.
  Evidence (PMID 15735649; Homo sapiens, T-lymphocyte): Both phosphorylation of p38 ty323 and the activity of this phosphorylated species are inhibited by binding gadd45alpha, thus preventing these low-treshold signals from activating p38
  Evidence (PMID 20626350; Homo sapiens): Gadd45alfa appears to act as an endogenous inhibitor of the alternative p38alfa-activation pathway in t-cell, by binding to p38alfa and preventing tyr323 phosphorilation

GSK3B (Glycogen synthase kinase-3 beta) down-regulates MAPK14 by binding.
  Evidence (PMID 17726008; Homo sapiens): Here we show that similar to the interaction with traf4 and axin, the kinase domain of mekk4 interacts with the multifunctional serine/threonine kinase gsk3beta. Gsk3beta binding to mekk4 blocks mekk4 dimerization that is required for mekk4 activation, effectively inhibiting mekk4 stimulation of the jnk and p38 mapk pathways

PTPN7 (Tyrosine-protein phosphatase non-receptor type 7) down-regulates MAPK14 by binding.
  Evidence (PMID 19047375; Homo sapiens, B-lymphocyte): Thus, beta(2)ar stimulation on a b cell phosphorylates and inactivates heptp in a gs/camp/pka-dependent manner to release bound p38 mapk, making more available for phosphorylation and subsequent ige regulation

4-[4-(2-fluorophenyl)phenyl]-N-(4-hydroxyphenyl)butanamide (chemical) down-regulates MAPK14 by chemical inhibition.
  Evidence (PMID 15362850; Homo sapiens): In steady-state kinetics experiments, cmpd1 was observed to prevent the p38alpha-dependent phosphorylation (k(i)(app) = 330 nm) of the splice variant of mitogen-activated protein kinase-activated protein kinase 2 (mk2a) that contains a docking domain for p38alpha and p38beta

6-(N-carbamoyl-2,6-difluoroanilino)-2-(2,4-difluorophenyl)-3-pyridinecarboxamide (chemical) down-regulates MAPK14 by chemical inhibition.
  Evidence (Other; Homo sapiens; Selleck)

N-[4-[2-ethyl-4-(3-methylphenyl)-5-thiazolyl]-2-pyridinyl]benzamide (chemical) down-regulates the activity of MAPK14 by chemical inhibition.
  Evidence (PMID 16162000; in vitro): A novel structural class of 4-phenyl-5-pyridyl-1,3-thiazoles was optimized as inhibitors of p38 MAP kinase and the proinflammatory cytokine TNF-α. it only significantly inhibited p38α (IC50 = 7.1 nM) and p38β (IC50 = 200 nM) in a concentration-dependent manner and was approximately 28 times more selective for p38α over p38β.

PH 797804 (chemical) down-regulates MAPK14 by chemical inhibition.
  Evidence (Other; Homo sapiens; Selleck)

SB 203580 (chemical) down-regulates the activity of MAPK14 by chemical inhibition.
  Evidence (PMID 22037378; in vitro): Our data set represents the most detailed comprehensive assessment of the reactivity of known and clinical kinase inhibitors across the kinome published to date.   The data also show that for at least 15 of the 27 kinases that are the primary, intended targets for the compounds tested and that are represented in the assay panel, selective inhibitors, as assessed by both absolute selectivity across the kinome and selectivity relative to the primary target, are among the 72 tested here.

SB 203580 (chemical) down-regulates MAPK14 by chemical inhibition.
  Evidence (PMID 15208625; Homo sapiens, HeLa cell): Pretreatment of hela cells with sb 203580, a pyridinyl imidazole compound that specifically inhibits p38 mitogen-activated protein kinase (mapk). It has previously been established that sb 203580 acts primarily to block the catalytic activity of p38 mapk. However, it has been suggested that in cells, the compounds could also inhibit p38 mapk activation by virtue of their ability to bind to the inactive enzyme.
  Evidence (PMID 11606413; Homo sapiens, HeLa cell): Pretreatment of hela cells with sb 203580, a pyridinyl imidazole compound that specifically inhibits p38 mitogen-activated protein kinase (mapk). It has previously been established that sb 203580 acts primarily to block the catalytic activity of p38 mapk. However, it has been suggested that in cells, the compounds could also inhibit p38 mapk activation by virtue of their ability to bind to the inactive enzyme.
  Evidence (PMID 10702313; Homo sapiens, HeLa cell): Pretreatment of hela cells with sb 203580, a pyridinyl imidazole compound that specifically inhibits p38 mitogen-activated protein kinase (mapk). It has previously been established that sb 203580 acts primarily to block the catalytic activity of p38 mapk. However, it has been suggested that in cells, the compounds could also inhibit p38 mapk activation by virtue of their ability to bind to the inactive enzyme.
  Evidence (PMID 10512765; Homo sapiens): Pretreatment of hela cells with sb 203580, a pyridinyl imidazole compound that specifically inhibits p38 mitogen-activated protein kinase (mapk). It has previously been established that sb 203580 acts primarily to block the catalytic activity of p38 mapk. However, it has been suggested that in cells, the compounds could also inhibit p38 mapk activation by virtue of their ability to bind to the inactive enzyme.

SB-202190 (chemical) down-regulates MAPK14 by chemical inhibition.
  Evidence (Other; Homo sapiens; Selleck)

VX-745 (chemical) down-regulates MAPK14 by chemical inhibition.
  Evidence (PMID 11892915; Homo sapiens): Vx-745 was reported to be active against several isotypes of p38 mapk, including p38alpha, p38beta and p38gamma

VX-745 (chemical) down-regulates the activity of MAPK14 by chemical inhibition.
  Evidence (PMID 22037378; in vitro): Our data set represents the most detailed comprehensive assessment of the reactivity of known and clinical kinase inhibitors across the kinome published to date.   The data also show that for at least 15 of the 27 kinases that are the primary, intended targets for the compounds tested and that are represented in the assay panel, selective inhibitors, as assessed by both absolute selectivity across the kinome and selectivity relative to the primary target, are among the 72 tested here.

doramapimod (chemical) down-regulates the activity of MAPK14 by chemical inhibition.
  Evidence (PMID 22037378; in vitro): Our data set represents the most detailed comprehensive assessment of the reactivity of known and clinical kinase inhibitors across the kinome published to date.   The data also show that for at least 15 of the 27 kinases that are the primary, intended targets for the compounds tested and that are represented in the assay panel, selective inhibitors, as assessed by both absolute selectivity across the kinome and selectivity relative to the primary target, are among the 72 tested here.

doramapimod (chemical) down-regulates MAPK14 by chemical inhibition.
  Evidence (Other; Homo sapiens; Selleck)

DUSP1 (Dual specificity protein phosphatase 1) down-regulates the activity of MAPK14 by dephosphorylation.
  Evidence (PMID 17158101; Mus musculus): Our results show that Notch specifically induces expression of MKP-1, a member of the dual-specificity MAPK phosphatase, which directly inactivates p38 to negatively regulate C2C12 myogenesis.
  Evidence (PMID 12356755; Homo sapiens, HeLa cell): Here we show that glucocorticoids synergistically enhance nthi-induced tlr2 expression via specific up-regulation of the mapk phosphatase-1 (mkp-1) that, in turn, leads to dephosphorylation and inactivation of p38 mapk, the negative regulator for tlr2 expression.
  Evidence (PMID 20626350; Homo sapiens): The activity of MAPKs can be also regulated by a family of DUSPs (dual-specificity phosphatases)/MKPs (MAPK phosphatases), which dephosphorylate both phosphotyrosine and phosphothreonine residues MKPs 1, 4, 5 and 7 can dephosphorylate p38_ and p38_ in addition to JNK MAPKs. Importantly, some MKPs are transcriptionally up-regulated by stimuli that activate MAPK signalling, and are thought to play an important role limiting the extent of MAPK activation

DUSP10 (Dual specificity protein phosphatase 10) down-regulates MAPK14 by dephosphorylation.
  Evidence (PMID 10391943; Homo sapiens): Mkp-5 binds to p38 and sapk/jnk, but not to mapk/erk, and inactivates p38 and sapk/jnk, but not mapk/erk. p38 is a preferred substrate

DUSP16 (Dual specificity protein phosphatase 16) down-regulates MAPK14 by dephosphorylation.
  Evidence (PMID 11359773; Homo sapiens): Mkp-7 binds to and inactivates p38 mapk and jnk/sapk, but not erk inhibited by dual specificity phosphatases, such as dusp1, dusp10, and dusp16(uniprot)

DUSP2 (Dual specificity protein phosphatase 2) down-regulates MAPK14 by dephosphorylation.
  Evidence (PMID 8626452; Homo sapiens, T-lymphocyte): We show that the in vivo substrate specificities of individual phosphatases are unique. Pac1, mkp-2, and mkp-1 recognize erk and p38, erk and jnk, and erk, p38, and jnk, respectively

DUSP4 (Dual specificity protein phosphatase 4) down-regulates MAPK14 by dephosphorylation.
  Evidence (PMID 16849326; Homo sapiens): This result suggests that dusp4 represses gluconeogenesis through dephosphorylation of p38

DUSP5 (Dual specificity protein phosphatase 5) down-regulates MAPK14 by dephosphorylation.
  Evidence (PMID 20626350; Homo sapiens): The activity of mapks can be also regulated by a family of dusps, which dephosphorylates bot phosphotyrosine and phopsphothreonine residues.

DUSP7 (Dual specificity protein phosphatase 7) down-regulates MAPK14 by dephosphorylation.
  Evidence (PMID 20626350; Homo sapiens): The activity of mapks can be also regulated by a family of dusps, which dephosphorylates bot phosphotyrosine and phopsphothreonine residues

DUSP8 (Dual specificity protein phosphatase 8) down-regulates MAPK14 by dephosphorylation.
  Evidence (PMID 23159405; Homo sapiens): M3/6 (dusp8) is a dual-specificity phosphatase implicated in the dephosphorylation and inactivation of jnk and, to a lesser extent, p38 mapk

DUSP9 (Dual specificity protein phosphatase 9) down-regulates MAPK14 by dephosphorylation.
  Evidence (PMID 11988087; Homo sapiens, muscle; This interaction is observed for Mus musculus Pyst3 gene, which encodes for DUSP9): These properties define the ability of this enzyme to dephosphorylate and inactivate erk1/2 and p38a, but not jnk (c-jun n-terminal kinase) in vivo.

PPM1A (Protein phosphatase 1A) down-regulates the activity of MAPK14 by dephosphorylation.
  Evidence (PMID 9707433; Homo sapiens): Moreover, when expressed in mammalian cells, pp2ca inhibited the activation of the p38 and jnk cascades induced by environmental stresses. Both in vivo and in vitro observations indicated that pp2ca dephosphorylated and inactivated mapkks (mkk6 and sek1) and a mapk (p38) in the stress-responsive mapk cascades. Furthermore, a direct interaction of pp2ca and p38 was demonstrated by a co-immunoprecipitation assay

PPM1D (Protein phosphatase 1D) down-regulates the activity of MAPK14 by dephosphorylation.
  Evidence (PMID 19713933; Homo sapiens): In addition, wip1 can dephosphorylate atm, as well as other components of the dna damage checkpoint, such as p38.
  Evidence (PMID 11101524; Homo sapiens): Wip1 selectively inactivates p38 by specific dephosphorylation of its conserved threonine residue

PTPN1 (Tyrosine-protein phosphatase non-receptor type 1) down-regulates the activity of MAPK14 by dephosphorylation.
  Evidence (PMID 24590766; Homo sapiens): Here, we show that PTP1B regulates CD40 and BAFF-R signaling and dephosphorylates the mitogen-activated protein kinase p38. Specifically, PTP1B counteracts p38 mitogen-activated protein kinase activation by directly dephosphorylating Tyr182 of this kinase.

PTPN7 (Tyrosine-protein phosphatase non-receptor type 7) down-regulates the activity of MAPK14 by dephosphorylation at Tyr182 (TDDEMTGyVATRWYR).
  Evidence (PMID 10206983; Homo sapiens, JURKAT cell): In Jurkat cells, LC-PTP suppressed the ERK and p38 mitogen-activated protein kinase cascades

PTPRR (Receptor-type tyrosine-protein phosphatase R) down-regulates MAPK14 by dephosphorylation.
  Evidence (PMID 11711538; Homo sapiens): As shown, gst-ptp-sl dephosphorylated efficiently both erk2 and p38 wild typetogether, these results indicate that the defective association of the tyrosine phosphatase ptp-sl with erk2 d319n and p38 d316n mutations impairs the retention and inactivation in the cytosol of these map kinases by ptp-sl.

GRK2 (G protein-coupled receptor kinase 2) down-regulates MAPK14 by phosphorylation at Thr123 (IVKCQKLtDDHVQFL).
  Evidence (PMID 17055984; Homo sapiens, macrophage): Phosphorylation of p38 by grk2 at the docking groove unveils a novel mechanism for inactivating p38mapk p38 associates with grk2 endogenously and is phosphorylated by grk2 at thr-123, a residue located at its docking groove. Mimicking phosphorylation at this site impairs the binding and activation of p38 by mkk6 and diminishes the capacity of p38 to bind and phosphorylate its substrates